thiamine diphosphate biosynthesis I (E. coli)

Organisms with evidence: Escherichia coli str. K-12 substr. MG1655, Bacillus subtilis subsp. subtilis str. 168
Source: MetaCyc

Reaction steps:
1. 2-[(2R,5Z)-2-carboxy-4-methylthiazol-5(2H)-ylidene]ethyl phosphate + 4-amino-2-methyl-5-(diphosphooxymethyl)pyrimidine + 2 H+ => thiamine phosphate + CO2 + diphosphate (EC 2.5.1.3; RXN-12611)
   enzyme: thiamine phosphate synthase [Escherichia coli], encoded by thiE (b3993); located in cytosol
2. thiamine phosphate + ATP => thiamine diphosphate + ADP (EC 2.7.4.16; THI-P-KIN-RXN)
   enzyme: thiamine-monophosphate kinase [Bacillus subtilis], encoded by thiL (BSU05900)
   enzyme: thiamine monophosphate kinase [Escherichia coli], encoded by thiL (b0417); cofactors: Mg2+; activated by Rb+ (allosteric), ammonium, K+; inhibited by ADP, AMP (noncompetitive), pyrithiamine phosphate (competitive), diphosphate, EDTA, N-ethylmaleimide, p-chloromercuribenzoate; located in cytosol

Genes (2): thiE, thiL

Identifier: PWY-6894
Synonyms: vitamin B1 biosynthesis; thiamin diphosphate biosynthesis I (E. coli)
Pathway class: Thiamine Diphosphate Biosynthesis
Part of: superpathway of thiamine diphosphate biosynthesis I
Linked pathways: 4-amino-2-methyl-5-(diphosphooxymethyl)pyrimidine -> 4-amino-2-methyl-5-diphosphomethylpyrimidine biosynthesis I; 2-[(2R,5Z)-2-carboxy-4-methylthiazol-5(2H)-ylidene]ethyl phosphate -> thiazole component of thiamine diphosphate biosynthesis I; 4-amino-2-methyl-5-(diphosphooxymethyl)pyrimidine -> hydroxymethylpyrimidine salvage -> 4-amino-2-methyl-5-diphosphomethylpyrimidine biosynthesis I; 2-[(2R,5Z)-2-carboxy-4-methylthiazol-5(2H)-ylidene]ethyl phosphate -> thiazole component of thiamine diphosphate biosynthesis I
Expected taxonomic range: Bacteria
